Organism: Pseudomonas aeruginosa PAO1
Location: Unknown
General function: heme oxidation, oxidation-reduction process
Specific function: heme oxygenase (decyclizing) activity

Protein: Pseudomonas aeruginosa heme oxygenase (hemO, PA0672)